Pathway: selenocysteinyl-tRNA(Sec) biosynthesis
Organism: Methanococcus maripaludis (strain C7 / ATCC BAA-1331)

Class: Aminoacyl-tRNA biosynthesis

Sub-pathway: L-seryl-tRNA(Sec) from L-serine and tRNA(Sec)
Step 1 of 1: Type-2 serine--tRNA ligase, gene serS (MmarC7_0127), UniProt A6VFH1, EC 6.1.1.11
  tRNA(Ser) + L-serine + ATP = L-seryl-tRNA(Ser) + AMP + diphosphate + H(+) [RHEA:12292]
  tRNA(Sec) + L-serine + ATP = L-seryl-tRNA(Sec) + AMP + diphosphate + H(+) [RHEA:42580]
  Cofactors: Zn(2+)
  Location: Cytoplasm
  Evidence for the pathway: by sequence model
